Organism: Bacillus subtilis 168
Source: SubtiWiki

Genes in order:
1. yxiB (BSU_39320): unknown
2. yxiC (BSU_39310): unknown
3. yxiD (BSU_39300): LXG toxin, RNase
4. yxxD (BSU_39290): antitoxin
5. yxxE (BSU_39280): unknown

Operon: yxiB to yxxE operon
